Klrb1a (MGI:MGI:107540)
GO-CAM causal activity model. Organism: Mus musculus.

Annotated activities:
- Klrb1a has no recorded biological process [GO_REF:0000015]
Other statements:
- Klrb1a (located in plasma membrane (part of natural killer cell)) [PMID 19535641]